A biosynthetic gene cluster
Organism: Streptomyces sp. MA5143a (NCBI taxon 2083010)
Biosynthetic class: other
Locus: OLMK01000008.1, positions 45415-56279. Evidence linking the locus to the compound: Gene expression correlated with compound production
Annotation: completeness unknown, quality questionable.

Genes, in cluster order
lysA_1 (SMA5143A_0502, SPE99793.1; 455 aa, - strand): Diaminopimelate decarboxylase. predicted role: biosynthetic, additional; domains AesB, Orn_Arg_deC_N; EC 4.1.1.20
SMA5143A_0503 (SPE99794.1; 340 aa, - strand): alanine dehydrogenase. predicted role: biosynthetic, additional; domains AesA
asnO (SMA5143A_0504, SPE99795.1; 329 aa, - strand): L-asparagine oxygenase. predicted role: biosynthetic, additional; domains TauD; EC 1.14.11.-
appA (SMA5143A_0505, SPE99796.1; 518 aa, + strand): Oligopeptide-binding protein AppA precursor. predicted role: transport
gsiC_1 (SMA5143A_0506, SPE99797.1; 341 aa, + strand): Glutathione transport system permease protein GsiC. predicted role: transport
ddpC_1 (SMA5143A_0507, SPE99798.1; 271 aa, + strand): putative D,D-dipeptide transport system permease protein DdpC. predicted role: transport
gsiA_1 (SMA5143A_0508, SPE99799.1; 571 aa, + strand): Glutathione import ATP-binding protein GsiA. predicted role: transport; EC 3.6.3.-
SMA5143A_0509 (SPE99800.1; 185 aa, - strand): Glucan endo-1,3-beta-glucosidase precursor. EC 3.2.1.39
yhdG_3 (SMA5143A_0510, SPE99801.1; 489 aa, - strand): putative amino acid permease YhdG. predicted role: biosynthetic, additional

References: PMID 29667664, doi:10.1039/c8mt00009c

This cluster makes EDHA (MIBiG BGC0002567).

Compounds
EDHA: also called ethylenediaminesuccinic acid hydroxyarginine; C12H23N5O7, 349.3430 Da; SMILES OC(CC(C(O)=O)NCCNC(C(O)=O)CC(O)CNC(N)=N)=O; bioactivity: siderophore